Exopolyphosphatase (ppx, PA5241); also called ExopolyPase, Metaphosphatase

Organism: Pseudomonas aeruginosa PAO1
Location: Cell membrane; Peripheral membrane protein
General function: Involved in magnesium ion binding
Specific function: Degradation of inorganic polyphosphates. Orthophosphate is released progressively from the ends of polyphosphate of circa 500 residues long, while chains of circa 15 residues compete poorly with polyphosphate as substrate

Reactions
(Polyphosphate)(n) + Water => (polyphosphate)(n-1) + Inorganic phosphate

Metabolites
Guanosine 3',5'-bis(diphosphate); Guanosine 3'-diphosphate 5'-triphosphate; Hydrogen ion; Inorganic phosphate; Phosphate; Pyrophosphate; Triphosphate; Water

Gene Ontology
Function: binding; catalytic activity; cation binding; exopolyphosphatase activity; hydrolase activity; hydrolase activity, acting on acid anhydrides; hydrolase activity, acting on acid anhydrides, in phosphorus-containing anhydrides; ion binding; magnesium ion binding; metal ion binding; pyrophosphatase activity
Process: cellular metabolic process; metabolic process; phosphate metabolic process; phosphorus metabolic process; polyphosphate catabolic process; polyphosphate metabolic process